MIBiG BGC0000714: sisomicin

Organism: Micromonospora inyonensis (NCBI taxon 47866)
Biosynthetic class: saccharide
Locus: FJ160413.1
Annotation: completeness unknown, quality questionable.

Compounds
- sisomicin: C19H37N5O7, 447.2693 Da; SMILES CN[C@@H]1[C@@H](O)[C@@H](O[C@H]2[C@H](N)C[C@H](N)[C@@H](O[C@H]3OC(CN)=CC[C@H]3N)[C@@H]2O)OC[C@]1(C)O; bioactivity: antibacterial; database ids npatlas:NPA09502, pubchem:36119

Genes, in cluster order
- sis1 (ACN38335.1): hypothetical protein
- sis2 (ACN38336.1): putative trp-tRNA synthetase
- sis3 (ACN38337.1): tRNA-ribosyltransferase
- sis4 (ACN38338.1): putative ribosomal RNA-methyltransferase. predicted role: resistance
- sis5 (ACN38339.1): aminotransferase. predicted role: biosynthetic, additional; domain order Aminotran_3
- sis6 (ACN38340.1): putative sugar-alcohol dehydrogenase. predicted role: biosynthetic, additional; domains DAO
- sis7 (ACN38341.1): putative dehydrogenase. predicted role: biosynthetic, additional; domain order PKS_KR
- sis8 (ACN38342.1): glycosyltransferase. predicted role: biosynthetic, additional; domains Glycos_transf_1
- sis9 (ACN38343.1): sisomicin resistance protein. predicted role: resistance
- sis10 (ACN38344.1): 2-deoxy-scyllo-inosose aminotransferase. predicted role: biosynthetic; domain order Aminotran_1_2
- sis11 (ACN38345.1): 2-deoxy-scyllo-inosose synthase. predicted role: biosynthetic; domains DOIS, DHQ_synthase
- sis12 (ACN38346.1): putative NAD-dependent dehydrogenase. predicted role: biosynthetic, additional
- sis13 (ACN38347.1): putative sisomicin glycosyltransferase II. predicted role: biosynthetic, additional; domains Glycos_transf_1
- sis14 (ACN38348.1): putative sisomicin oxidoreductase. predicted role: other
- sis15 (ACN38349.1): putative L-glutamine:3-amino-2,3-dideoxy-scyllo-inosose aminotransferase. predicted role: biosynthetic; domain order Aminotran_1_2
- sis16 (ACN38350.1): GTP cyclohydrolase I
- sis17 (ACN38351.1): aminoglycoside phosphotransferase. predicted role: other; domains APH
- sis18 (ACN38352.1): aminotransferase. predicted role: biosynthetic, additional; domain order Aminotran_3
- sis19 (ACN38353.1): hypothetical protein
- sis20 (ACN38354.1): putative WD-repeat-containing protein. predicted role: other
- sis21 (ACN38355.1): putative transmembrane efflux protein. predicted role: transport
- sis22 (ACN38356.1): 2-deoxy-scyllo-inosamine dehydrogenase. predicted role: biosynthetic; domain order PKS_ER
- sis23 (ACN38357.1): putative cation antiporter. predicted role: transport
- sis24 (ACN38358.1): transcription regulator related protein. predicted role: biosynthetic, additional; domains Asn_synthase
- sis25 (ACN38359.1): putative sisomicin production protein
- sis26 (ACN38360.1): putative sisomicin exporter. predicted role: transport
- sis27 (ACN38361.1): putative sisomicin exporter
- sis28 (ACN38362.1): predicted methyltransferase. predicted role: biosynthetic, additional; domains TP_methylase
- sis29 (ACN38363.1): putative sisomicin production protein. predicted role: biosynthetic, additional; domains PIG-L
- sis30 (ACN38364.1): putative sisomicin methyltransferase. predicted role: biosynthetic, additional; domains PCMT
- sis31 (ACN38365.1): activator of Hsp90 ATPase 1 family protein. domain order Polyketide_cyc2
- sis32 (ACN38366.1): ArsR family transcriptional regulator. predicted role: regulatory
- sis33 (ACN38367.1): putative serine repeat antigen
- sis34 (ACN38368.1): putative two-component system histidine kinase. predicted role: regulatory
- sis35 (ACN38369.1): putative two-component system response regulator. predicted role: regulatory
- sis36 (ACN38370.1): putative secreted serine protease
- sis37 (ACN38371.1): short-chain dehydrogenase/reductase. predicted role: biosynthetic, additional; domain order PKS_KR

References: PMID 19039528